A KEGG ortholog group

Functional classification:
  KEGG Orthology (KO) > Brite Hierarchies > Protein families: genetic information processing > Mitochondrial biogenesis
  KEGG Orthology (KO) > Brite Hierarchies > Protein families: signaling and cellular processes > Transporters
  Mitochondrial biogenesis > Mitochondrial quality control factors > Regulator of mitochondrial biogenesis > Proteins involved in Fe-S cluster biogenesis
  Transporters > Solute carrier family (SLC) > SLC56: Sideroflexin

This ortholog is sideroflexin-5.
KEGG ortholog K23503
Symbol: SFXN5

Genes in model organisms:
  Homo sapiens (human): SFXN5
  Mus musculus (house mouse): Sfxn5
  Caenorhabditis elegans (nematode): sfxn-5
  Saccharomyces cerevisiae (budding yeast): FSF1
  Rattus norvegicus (rat): Sfxn5
  Danio rerio (zebrafish): sfxn5b, sfxn5a
  Schizosaccharomyces pombe (fission yeast): fsf1

Cross-references:
  GO: 0015137
  TC: 2.A.54.1.5

References:
  Lockhart PJ et al. The human sideroflexin 5 (SFXN5) gene: sequence, expression analysis and exclusion as a candidate for PARK3. Gene 285:229-37 (2002) doi:10.1016/S0378-1119(02)00402-X
